Organism: Acinetobacter baumannii (strain SDF)

Sub-pathway: chorismate from D-erythrose 4-phosphate and phosphoenolpyruvate
Step 2 of 7: 3-dehydroquinate synthase, gene aroB (ABSDF0302), UniProt B0VQ34, EC 4.2.3.4
  7-phospho-2-dehydro-3-deoxy-D-arabino-heptonate = 3-dehydroquinate + phosphate [RHEA:21968]
  Cofactors: Co(2+), Zn(2+), NAD(+)
  Location: Cytoplasm
  Function: Catalyzes the conversion of 3-deoxy-D-arabino-heptulosonate 7-phosphate (DAHP) to dehydroquinate (DHQ).
  Evidence for the pathway: by sequence model
Step 3 of 7: 3-dehydroquinate dehydratase, gene aroQ (ABSDF2188), UniProt B0VR94, EC 4.2.1.10
  3-dehydroquinate = 3-dehydroshikimate + H2O [RHEA:21096]
  Function: Catalyzes a trans-dehydration via an enolate intermediate.
  Evidence for the pathway: by sequence model
Step 4 of 7: Shikimate dehydrogenase (NADP(+)), gene aroE (ABSDF0386), UniProt B0VQB5, EC 1.1.1.25
  shikimate + NADP(+) = 3-dehydroshikimate + NADPH + H(+) [RHEA:17737]
  Evidence for the pathway: by sequence model
Step 5 of 7: Shikimate kinase, gene aroK (ABSDF0301), UniProt B0VQ33, EC 2.7.1.71
  shikimate + ATP = 3-phosphoshikimate + ADP + H(+) [RHEA:13121]
  Cofactors: Mg(2+)
  Location: Cytoplasm
  Function: Catalyzes the specific phosphorylation of the 3-hydroxyl group of shikimic acid using ATP as a cosubstrate.
  Evidence for the pathway: by sequence model
Step 7 of 7: Chorismate synthase, gene aroC (ABSDF1930), UniProt B0VPN2, EC 4.2.3.5
  5-O-(1-carboxyvinyl)-3-phosphoshikimate = chorismate + phosphate [RHEA:21020]
  Cofactors: FMNH2
  Function: Catalyzes the anti-1,4-elimination of the C-3 phosphate and the C-6 proR hydrogen from 5-enolpyruvylshikimate-3-phosphate (EPSP) to yield chorismate, which is the branch point compound that serves as the starting substrate for the three terminal pathways of aromatic amino acid biosynthesis. This reaction introduces a second double bond into the aromatic ring system.
  Evidence for the pathway: by sequence model

Pathway: chorismate biosynthesis (metabolic intermediate biosynthesis) in Acinetobacter baumannii (strain SDF).
